MNXR149903: R07382

Reaction: 1-(1-Alkenyl)-sn-glycero-3-phosphate + Acyl-CoA = CoA + 2-Acyl-1-(1-alkenyl)-sn-glycero-3-phosphate
Not balanced or not checked.
Compounds:
- 1-(1-Alkenyl)-sn-glycero-3-phosphate (MNXM1107815; seedM:cpd14505), C5H8O6P*, charge -2, SMILES [*]/C=C\OC[C@@H](O)COP(=O)([O-])[O-]
- Acyl-CoA (MNXM729261; seedM:cpd11611), C22H31N7O17P3S*, charge -4, SMILES [*]C(=O)SCCNC(=O)CCNC(=O)[C@H](O)C(C)(C)COP(=O)([O-])OP(=O)([O-])OC[C@H]1O[C@@H](N2C=NC3=C(N)N=CN=C32)[C@H](O)[C@@H]1OP(=O)([O-])[O-]
- CoA (MNXM727276; chebi:57287), C21H32N7O16P3S, charge -4, SMILES CC(C)(COP(=O)([O-])OP(=O)([O-])OC[C@H]1O[C@@H](N2C=NC3=C2N=CN=C3N)[C@H](O)[C@@H]1OP(=O)([O-])[O-])[C@@H](O)C(=O)NCCC(=O)NCCS
- 2-Acyl-1-(1-alkenyl)-sn-glycero-3-phosphate (MNXM728924; keggC:C15647), C6H9O7P*2, charge 0, SMILES [*]/C=C\OCC(COP(=O)(O)O)OC([*])=O
EC numbers: 2.3.1.-

The same reaction in each source database:
- ModelSEED rxn07259 (R07382): Acyl-CoA + 1-(1-Alkenyl)-sn-glycero-3-phosphate = CoA + 2-Acyl-1-(1-alkenyl)-sn-glycero-3-phosphate
